Enzyme class EC 1.18.3.-: Oxidoreductases > Acting on iron-sulfur proteins as donors > With H(+) as acceptor

Members:

- EC 1.18.3.1: Transferred entry: 1.12.7.2 (ferredoxin hydrogenase)
